Putative glucokinase-2 (EMI2, YDR516C, UniProt Q04409); also called Early meiotic induction protein 2, Glucose kinase 2, GLK-2

Organism: Saccharomyces cerevisiae S288C
EC: 2.7.1.2
Location: Cytoplasm
General function: Involved in ATP binding
Specific function: Putative glucokinase involved in phosphorylation of aldohexoses and glucose uptake. Involved in sporulation. Required for the full activation of the early meiotic inducer IME1

Reactions:
D-Glucose + Adenosine triphosphate => Glucose 6-phosphate + ADP
Alpha-D-Glucose + Adenosine triphosphate => Glucose 6-phosphate + ADP
Adenosine triphosphate + Beta-D-Glucose => ADP + Beta-D-Glucose 6-phosphate
Alpha-D-Glucose + Adenosine triphosphate => ADP + hydron + Glucose 6-phosphate
Adenosine triphosphate + D-Fructose => ADP + Beta-D-Fructose 6-phosphate

Pathways:
Amino sugar and nucleotide sugar metabolism (PW002413); Fructose Metabolism (PW002390); Glycolysis I (PW002386); Starch and sucrose metabolism (PW002481); Amino sugar and nucleotide sugar metabolism (ec00520); Galactose metabolism (ec00052); Glycolysis / Gluconeogenesis (ec00010); Starch and sucrose metabolism (ec00500)

Metabolites:
Adenosine triphosphate; Beta-D-Glucose; Mannose 6-phosphate; Alpha-D-Glucose; D-Glucose; Beta-D-Glucose 6-phosphate; D-Fructose; hydron; D-Mannose; ADP; Glucose 6-phosphate; Beta-D-Fructose 6-phosphate

Gene Ontology:
Function: phosphotransferase activity, alcohol group as acceptor; catalytic activity; transferase activity; hexokinase activity; transferase activity, transferring phosphorus-containing groups; binding; nucleoside binding; purine nucleoside binding; adenyl nucleotide binding; adenyl ribonucleotide binding; ATP binding
Process: small molecule metabolic process; alcohol metabolic process; monosaccharide metabolic process; hexose metabolic process; metabolic process; glucose metabolic process; glucose catabolic process; glycolysis; primary metabolic process; carbohydrate metabolic process

References:
PMID 9169867, PMID 9832517, PMID 12586695, PMID 14562095, PMID 14562106, PMID 18407956